MNXR100304: Glyoxylate oxidase

Reaction: NADH (MNXM10) + 2 H(+) (MNXM1) + oxalate (MNXM291) = glyoxylate (MNXM69) + NAD(+) (MNXM8) + H2O (WATER)
Mass and charge balanced.
Compounds:
- NADH (MNXM10; chebi:57945), C21H27N7O14P2, charge -2, SMILES NC(=O)C1=CN([C@@H]2O[C@H](COP(=O)([O-])OP(=O)([O-])OC[C@H]3O[C@@H](N4C=NC5=C4N=CN=C5N)[C@H](O)[C@@H]3O)[C@@H](O)[C@H]2O)C=CC1
- H(+) (MNXM1; mnx:PROTON), H, charge 1, SMILES [H+]
- oxalate (MNXM291; chebi:30623), C2O4, charge -2, SMILES O=C([O-])C(=O)[O-]
- glyoxylate (MNXM69; chebi:36655), C2HO3, charge -1, SMILES O=CC(=O)[O-]
- NAD(+) (MNXM8; chebi:57540), C21H26N7O14P2, charge -1, SMILES NC(=O)C1=CC=C[N+]([C@@H]2O[C@H](COP(=O)([O-])OP(=O)([O-])OC[C@H]3O[C@@H](N4C=NC5=C4N=CN=C5N)[C@H](O)[C@@H]3O)[C@@H](O)[C@H]2O)=C1
- H2O (WATER; mnx:WATER), H2O, charge 0, SMILES [H]O[H]

The same reaction in each source database:
- BiGG GLXO1 (Glyoxylate oxidase): 2 H+ + Nicotinamide adenine dinucleotide - reduced + Oxalate = Glyoxylate + H2O H2O + Nicotinamide adenine dinucleotide
- ModelSEED rxn05734 (aldehyde dehydrogenase (glyoxylate, NAD); GLXO1): H2O + NAD + Glyoxalate = NADH + 2 H+ + Oxalate
- VMH GLXO1: Water + Nicotinamide adenine dinucleotide + glyoxylate => 2 h + Nicotinamide adenine dinucleotide - reduced + oxalate(2-)
